# Tafenoquine (USAN)
KEGG drug D10490

Properties
* Formula: C24H28F3N3O3
* Exact mass: 463.2083
* Mol weight: 463.49

Efficacy
* Antimalarial

Classification
* Anatomical Therapeutic Chemical (ATC) classification > P ANTIPARASITIC PRODUCTS, INSECTICIDES AND REPELLENTS > P01 ANTIPROTOZOALS > P01B ANTIMALARIALS > P01BA Aminoquinolines > P01BA07 Tafenoquine
* Antimicrobials > Antiparasitics > Antmalarials > Aminoquinoline

Comment
* ATC code: P01BA07
* Chemical structure group: DG01834
* Product (DG01834): D10670<US>

Cross-references
* CAS: 106635-80-7
* PubChem: 172232583
* ChEBI: 135752
